# USA300HOU_0354 regulon

Organism: Staphylococcus aureus subsp. aureus USA300_TCH1516
Source: Abasy Atlas

Targets (4):
- Sauraur_010100012654, possible transcriptional regulator
- USA300HOU_0355, MATE family multi-antimicrobial extrusion protein
- Sauraur_010100012659, MATE family multi-antimicrobial extrusion protein
- USA300HOU_0354, transcriptional regulator
